Platelet activation and effect on tumor growth
Chemoprevention of Keratinocyte Cancers: Could Aspirin Be the Solution?. Emma Hiscutt, et al. J Cancer Prev. 2025 Jun 30;30(2). PMC12226399, F1

Platelet activation and effect on tumor growth. During platelet activation prostaglandin synthesis by COX-1 is directly inhibited by aspirin, thus preventing proliferative cell signalling pathway activation. Aspirin also inhibits platelet ‘realesate’ and tumor factors released during platelet-tumor crosstalk promoting tumor growth. VEGF, vascular endothelial growth factor; PDGF, platelet derived growth factor; FGF, fibroblast growth factor; IGF, insulin-like growth factor; PG, prostaglandin; TxA2, thromboxane A2; ADP, adenosine diphosphate. Reproduced from Ornelas et al. (Cancer Metastasis Rev 2017;36:289-303) [35]

Possible Homo sapiens genes, matched automatically to the figure's text: PTGS2, PTGS1, PTGDS, HPGDS, PDGFA, PDGFB, PDGFC, PDGFD, VEGFA, VEGFB, VEGFC, VEGFD, PGF, FGF1, FGF2, FGF3, FGF4, FGF5, FGF6, FGF7, FGF8, FGF9, FGF10, FGF11, FGF12, FGF13, FGF14, FGF16, FGF17, FGF18, FGF19, FGF20, FGF21, FGF22, FGF23, IGF1, GPR162, FGA, FGB, FGG
